Pectin degradation in Salmonella typhimurium (strain LT2 / SGSC1412 / ATCC 700720)

Class: Glycan metabolism

Sub-pathway: 2-dehydro-3-deoxy-D-gluconate from pectin
Step 4 of 5: 4-deoxy-L-threo-5-hexosulose-uronate ketol-isomerase, gene kduI (STM3018), UniProt Q8ZM98, EC 5.3.1.17
  5-dehydro-4-deoxy-D-glucuronate = 3-deoxy-D-glycero-2,5-hexodiulosonate [RHEA:23896]
  Cofactors: Zn(2+)
  Evidence for the pathway: by sequence model
